Reaction: PMF [side 1] + 2-oxohexanedioic acid [side 1] = PMF [side 2] + 2-oxohexanedioic acid [side 2]
Mass and charge balanced. Transport between compartments.
Compounds:
- PMF (MNXM01; mnx:PMF), H, charge 1, SMILES [H+]
- 2-oxohexanedioic acid (MNXM6073; biggM:ohexa)

The same reaction in each source database:
- ModelSEED: H+ [outside] + 2-oxohexanedioic acid [outside] = H+ [inside] + 2-oxohexanedioic acid [inside]

Names: 2-oxohexanedioic acid transport in via proton symport; OHEXAt2

Source identifiers: ModelSEED rxn13865
MetaNetX MNXR137778
